Pathway figure: TSL suppresses angiogenesis by inhibiting the VEGFR2 signaling pathway
Paper: Tussilagone Suppresses Angiogenesis by Inhibiting the VEGFR2 Signaling Pathway. Jia Li, et al. Front Pharmacol. 2019;10:764. PMC6624780, F9
Candidate Homo sapiens genes, from OCR of the figure and alias matching: TSL, CDK4, MMP9, MMP2
Candidate Mus musculus genes, from OCR of the figure and alias matching: Cdk4, Mmp9, Mmp2

Caption: TSL suppresses angiogenesis by inhibiting the VEGFR2 signaling pathway. TSL inhibit VEGF-induced VEGFR2 phosphorylation, sequentially inhibiting the levels of p-ERK and p-p38, additionally increasing the gene expression of P21 and decreasing the gene expression of CDK4, MMP2, and MMP9, consequently, inhibiting endothelial cell proliferation, migration, tube formation, and angiogenesis.
